Pathway figure: Tumor Necrosis Factor-Alpha-Induced C-C Motif Chemokine Ligand 20 Expression through TNF Receptor 1-Dependent Activation of EGFR/p38 MAPK and JNK1/2/FoxO1 or the NFKB Pathway in Human Cardiac Fibroblasts
Paper: Tumor Necrosis Factor-α-Induced C-C Motif Chemokine Ligand 20 Expression through TNF Receptor 1-Dependent Activation of EGFR/p38 MAPK and JNK1/2/FoxO1 or the NF-κB Pathway in Human Cardiac Fibroblasts. Chuen-Mao Yang, et al. Int J Mol Sci. 2022 Aug;23(16):9086. PMC9409325, F8
Automatic matches of the figure's words to Homo sapiens gene names (unchecked): EGFR, TNF, CCL20

Caption: Schematic diagram illustrating the proposed signaling pathway involved in TNF-α-induced CCL20 expression and secretion in HCFs. TNF-α-induced CCL20 expression was, at least partially, mediated through binding to TNFR1 leading to transactivation of EGFR. Activated EGFR promoted the phosphorylation of p38 MAPK- or JNK1/2-dependent FoxO1 activation, which further bound with the FoxO1 response element (FRE) on the CCL20 promoter. In addition, TNF-α also turned on NF-κB transcription factors. Either FoxO1 or NF-κB activation could enhance the expression of CCL20 induced by TNF-α, which may be engaged in the inflammatory responses in HCFs. A better understanding of mechanisms underlying the regulation of the CCL20 gene by TNF-α will support more opportunities to develop anti-inflammatory therapeutic strategies for treating cardiac inflammation.
